MNXR104243: Salmochelin s1 hydrolase

Reaction: Salmochelin-SX + N-(2,3-dihydroxybenzoyl)-L-serine = salmochelin S1 + H2O
Not balanced or not checked.

The same reaction in each source database:
- BiGG SALCHS1H (Salmochelin s1 hydrolase): 2,3-dihydroxybenzoylserine + Salmochelin-SX = H2O H2O + Salmochelin-S1
